Parasite infection

Organism: Homo sapiens
Source: Reactome R-HSA-9664407; GO: adhesion of symbiont infection structure to host (GO:0075001)

Leishmania parasites are dimorphic protozoa, being extracellular and flagellated (promastigotes) in the vector insect, and intracellular and aflagellated (amastigotes) in the host. While the vector fly feeds on the blood of the host, it transmits the promastigotes which are subsequently phagocytosed. The transition to the non motile form occurs within the phagosomal pathway; this process requires the delay of the maturation of the phagosome in such a way that the pH conditions are not harmful to the promastigote. Once it is in the amastigote form, maturation of the parasitophorous vacuole continues (Martínez López et al. 2018).
PMID: 29867798

Part of: Leishmania infection
Contains the pathways:
- Leishmania phagocytosis

Participating genes (sub-pathways included) (138): ABI1, ABI2, ABL1, ACTB, ACTG1, ACTR2, ACTR3, ARPC1A, ARPC1B, ARPC2, ARPC3, ARPC4, ARPC5, BAIAP2, BRK1, BTK, CD247, CD3G, CDC42, CRK, CYFIP1, CYFIP2, DOCK1, ELMO1, ELMO2, FCGR3A, FGR, FYN, GRB2, HCK, IGHG1, IGHG2, IGHG3, IGHG4, IGHV, IGHV1-2, IGHV1-46, IGHV1-69, IGHV2-5, IGHV2-70, IGHV3-11, IGHV3-13, IGHV3-23, IGHV3-30, IGHV3-33, IGHV3-48, IGHV3-53, IGHV3-7, IGHV3-9, IGHV4-34, IGHV4-39, IGHV4-59, IGHV7-81, IGKC, IGKV1-12, IGKV1-16, IGKV1-17, IGKV1-5, IGKV1D-12, IGKV1D-16, IGKV1D-33, IGKV1D-39, IGKV2-29, IGKV2-30, IGKV2D-28, IGKV2D-30, IGKV2D-40, IGKV3-11, IGKV3-15, IGKV3-20, IGKV3D-20, IGKV4-1, IGKV5-2, IGLC1, IGLC2, IGLC3, IGLC6, IGLC7, IGLV, IGLV1-36, IGLV1-40, IGLV1-44, IGLV1-47, IGLV1-51, IGLV10-54, IGLV11-55, IGLV2-11, IGLV2-14, IGLV2-18, IGLV2-23, IGLV2-33, IGLV2-8, IGLV3-1, IGLV3-12, IGLV3-16, IGLV3-19, IGLV3-21, IGLV3-22, IGLV3-25, IGLV3-27, IGLV4-3, IGLV4-60, IGLV4-69, IGLV5-37, IGLV5-45, IGLV6-57, IGLV7-43, IGLV7-46, IGLV8-61, LYN, MAPK1, MAPK3, MYH2, MYH9, MYO10, MYO1C, MYO5A, MYO9B, NCK1, NCKAP1, NCKAP1L, NCKIPSD, PTK2, RAC1, SRC, SYK, VAV1, VAV2, VAV3, WAS, WASF1, WASF2, WASF3, WASL, WIPF1, WIPF2, WIPF3, YES1
Leishmania major genes: LPG1G2